MNXR191494: alcohol dehydrogenase (nicotinoprotein)

Reaction: ethanol (MNXM1108092) + Acceptor (MNXM8975) = a reduced two electron carrier (MNXM36) + acetaldehyde (MNXM75)
Not balanced or not checked.
EC numbers: 1.1.99.36 (alcohol dehydrogenase (nicotinoprotein))

The same reaction in each source database:
- MetaCyc RXN-21246: ethanol + an oxidized electron carrier => acetaldehyde + a reduced two electron carrier
- ModelSEED rxn43639: Ethanol + Acceptor = Acetaldehyde + Donor-H2
